Pharmacological targeting of exercise adaptations in skeletal muscle: Benefits and pitfalls
Pharmacological targeting of exercise adaptations in skeletal muscle: Benefits and pitfalls. Martin Weihrauch, et al. Biochem Pharmacol. ;147:211-220. PMC5850978, F1

Endurance exercise leads to the activation of AMPK and consequently to increased coactivation of PPARβ/δ by PGC-1α, resulting in improved mitochondrial oxidative function. Different pharmacological compounds may activate this pathway even in absence of endurance exercise and at least partially confer endurance performance benefits. Resistance exercise activates mTORC1 and increases coactivation of YY1 by PGC-1α, presumably via phosphorylation of S6K (ribosomal protein S6 kinase). This also affects mitochondrial function. Rapamycin and other pharmacologic inhibitors of mTORC1, but also exercise interference can blunt this response. Exercise interference is a controversially discussed mechanism by which concurrent endurance exercise may negatively impact adaptations to resistance exercise by decreasing mTORC1 activity. AICAR, R419, Cpd14, Mk-8722, and Metformin are (potential) pharmacologic AMPK activators. GW501516 is a known pharmacologic PPARβ/δ activator. Arrows indicate activation, dashed lines indicate inhibition.

Possible Homo sapiens genes, matched automatically to the figure's text: MTOR, PRKAG3, PRKAA1, PRKAB1, PRKAG2, PRKAG1, RPTOR, PRKAA2, PRKAB2, PPARGC1A, PPARG, YY1
